L-lysine biosynthesis via DAP pathway in Chlamydia trachomatis serovar D (strain ATCC VR-885 / DSM 19411 / UW-3/Cx)

Class: Amino-acid biosynthesis

Sub-pathway: (S)-tetrahydrodipicolinate from L-aspartate
Step 1 of 4: Aspartokinase, gene lysC (CT_362), UniProt O84367, EC 2.7.2.4
  L-aspartate + ATP = 4-phospho-L-aspartate + ADP [RHEA:23776]
Step 3 of 4: 4-hydroxy-tetrahydrodipicolinate synthase, gene dapA (CT_361), UniProt O84366, EC 4.3.3.7
  L-aspartate 4-semialdehyde + pyruvate = (2S,4S)-4-hydroxy-2,3,4,5-tetrahydrodipicolinate + H2O + H(+) [RHEA:34171]
  Location: Cytoplasm
  Evidence for the pathway: by sequence model
Step 4 of 4: 4-hydroxy-tetrahydrodipicolinate reductase, gene dapB (CT_364), UniProt O84369, EC 1.17.1.8
  (S)-2,3,4,5-tetrahydrodipicolinate + NAD(+) + H2O = (2S,4S)-4-hydroxy-2,3,4,5-tetrahydrodipicolinate + NADH + H(+) [RHEA:35323]
  (S)-2,3,4,5-tetrahydrodipicolinate + NADP(+) + H2O = (2S,4S)-4-hydroxy-2,3,4,5-tetrahydrodipicolinate + NADPH + H(+) [RHEA:35331]
  Location: Cytoplasm
  Evidence for the pathway: by sequence model

Sub-pathway: LL-2,6-diaminopimelate from (S)-tetrahydrodipicolinate (aminotransferase route)
Step 1 of 1: LL-diaminopimelate aminotransferase, gene dapL (CT_390), UniProt O84395, EC 2.6.1.83
  (2S,6S)-2,6-diaminopimelate + 2-oxoglutarate = (S)-2,3,4,5-tetrahydrodipicolinate + L-glutamate + H2O + H(+) [RHEA:23988] PMID:17093042
  Cofactors: pyridoxal 5'-phosphate
  Evidence for the pathway: by sequence model

Sub-pathway: DL-2,6-diaminopimelate from LL-2,6-diaminopimelate
Step 1 of 1: Diaminopimelate epimerase, gene dapF (CT_430), UniProt O84437, EC 5.1.1.7
  (2S,6S)-2,6-diaminopimelate = meso-2,6-diaminopimelate [RHEA:15393]
  Location: Cytoplasm
  Function: Catalyzes the stereoinversion of LL-2,6-diaminopimelate (L,L-DAP) to meso-diaminopimelate (meso-DAP), a precursor of L-lysine and an essential component of the bacterial peptidoglycan.
  Evidence for the pathway: by sequence model
